A biochemical reaction

Equation:
(S)-Malate + NAD+ <=> Oxaloacetate + NADH + H+

Compounds:
- NAD+ (C00003, C21H28N7O14P2)
- NADH (C00004, C21H29N7O14P2)
- Oxaloacetate (C00036, C4H4O5)
- H+ (C00080, H)
- (S)-Malate (C00149, C4H6O5)

Substrate-product pairs:
- NAD+ / NADH (RC00001)
- Oxaloacetate / (S)-Malate (RC00031)

Pathways:
- Citrate cycle (TCA cycle) (map00020)
- Pyruvate metabolism (map00620)
- Glyoxylate and dicarboxylate metabolism (map00630)
- Methane metabolism (map00680)
- Carbon fixation by Calvin cycle (map00710)
- Other carbon fixation pathways (map00720)
- Metabolic pathways (map01100)
- Biosynthesis of secondary metabolites (map01110)
- Microbial metabolism in diverse environments (map01120)
- Carbon metabolism (map01200)

Modules:
- Citrate cycle (TCA cycle, Krebs cycle) (M00009)
- Citrate cycle, second carbon oxidation, 2-oxoglutarate => oxaloacetate (M00011)
- Glyoxylate cycle (M00012)
- CAM (Crassulacean acid metabolism), dark (M00168)
- C4-dicarboxylic acid cycle, NAD - malic enzyme type (M00171)
- Reductive citrate cycle (Arnon-Buchanan cycle) (M00173)
- Formaldehyde assimilation, serine pathway (M00346)
- Dicarboxylate-hydroxybutyrate cycle (M00374)
- Incomplete reductive citrate cycle, acetyl-CoA => oxoglutarate (M00620)
- Methylaspartate cycle (M00740)
- Methylcitrate cycle (M00982)

This reaction is (S)-malate:NAD+ oxidoreductase.
KEGG reaction R00342

Enzymes:
- malate dehydrogenase [NAD(P)+] (EC 1.1.1.299)
- 1.1.1.97 3-hydroxybenzyl-alcohol dehydrogenase (EC 1.1.1.37)

Orthologs:
- malate dehydrogenase (mdh, K00024): E. coli mdh
- malate dehydrogenase (MDH1, K00025): human MDH1; Arabidopsis c-NAD-MDH1, c-NAD-MDH2, c-NAD-MDH3
- malate dehydrogenase (MDH2, K00026): human MDH2; budding yeast MDH3, MDH1, MDH2; Arabidopsis mMDH1, PMDH1, mMDH2, MDH, PMDH2

Cross-references:
- RHEA: 21435
